UDP-D-xylose biosynthesis

Organism: Oryza sativa
Source: Plant Reactome R-OSA-1119563

Parent pathway: Carbohydrate metabolism

UDP-D-xylose biosynthesis
Developed by Gramene.org

Steps in order:

Step 1. UDP-glucose 6-dehydrogenase
UDP-D-glucose is converted into UDP-D-glucuronate by enzymatic activity of UDP-glucose 6-dehydrogenase.
UDP-Glc + H2O + 2 NAD+ -> UDP-GlcA + 2 NADH
Takes place in: cytosol
Catalysed by: UDP-glucose 6-dehydrogenase, UDP-glucose 6-dehydrogenase activity (EC 1.1.1.22)
Where:
  UDP-Glc = UDP-alpha-D-glucose(2-)
  UDP-GlcA = UDP-alpha-D-glucuronate(3-)
  UDP-glucose 6-dehydrogenase = any of UDP-glucose 6-dehydrogenase (LOC_OS12G25690.1) (UGD4), UDP-glucose 6-dehydrogenase (LOC_OS12G25700.1) (UGD5), UGD3
Follows, from another pathway: UDP-glucose 4-epimerase (in Galactose degradation II)
Followed by: step 2

Step 2. UDP-glucuronate decarboxylase
UDP-D-glucuronate is converted into UDP-D-xylose by enzymatic activity of UDP-glucuronate decarboxylase.
UDP-GlcA -> UDP-Xyl + CO2
Takes place in: cytosol
Catalysed by: UDP-glucuronate decarboxylase., UDP-glucuronate decarboxylase activity (EC 4.1.1.35)
Where:
  UDP-Xyl = UDP-alpha-D-xylose(2-)
  UDP-glucuronate decarboxylase. = any of NAD dependent epimerase/dehydratase family domain containing protein (LOC_OS03G17230.1), NAD dependent epimerase/dehydratase family domain containing protein (LOC_OS07G47700.1), NAD dependent epimerase/dehydratase family domain containing protein (LOC_OS03G16980.1) (UXS-3), UDP-D-apiose/UDP-D-xylose synthase (LOC_Os01g73790) (Os01g0969100), NAD dependent epimerase/dehydratase family domain containing protein (LOC_OS01G21320.1), NAD dependent epimerase/dehydratase family domain containing protein (LOC_OS05G29990.1)

Members (9): LOC_OS01G21320.1, LOC_OS03G17230.1, LOC_OS05G29990.1, LOC_OS07G47700.1, Os01g0969100, UGD3, UGD4, UGD5, UXS-3